A glycan

## Properties
* Mass: 894.8
* Composition: (D/LHex-3-en-1,2,5,6-tetrol)1 (Gal)1 (GalNAc)1 (GlcNAc)1 (LFuc)1

Name of this glycan: (D/LHex-3-en-1,2,5,6-tetrol)1 (Gal)1 (GalNAc)1 (GlcNAc)1 (LFuc)1
KEGG glycan G07009
